Pathway figure: Recent advances on viral manipulation of NFKB signaling pathway
Paper: Recent advances on viral manipulation of NF-κB signaling pathway. Jun Zhao, et al. Curr Opin Virol. ;15:103-111. PMC4688235, Figure 2
Candidate Homo sapiens genes, from OCR of the figure and alias matching: CGAS, IFI16, TLR9, TLR7, TLR3, MAVS, MYD88, CCL5

Caption: In response to viral infection, pattern recognition receptors activate the NF-κB pathway, while viruses target key signaling components to modulate NF-κB activation. Highlighted components are diagrammed in conjunction with viral modulators of human KSHV and murine γHV68.
